FLT3
Organism: Homo sapiens
Protein name: Receptor-type tyrosine-protein kinase FLT3

Ligands in cell-cell communication lists:
- FLT3LG (Fms-related tyrosine kinase 3 ligand): listed by Baccin 2019 (via LIANA), CellCall (via LIANA), CellChatDB (via LIANA), CellChatDB v2, CellPhoneDB (via LIANA), CellPhoneDB v5, CellTalkDB, Cellinker (via LIANA), ConnectomeDB2025, Guide to Pharmacology (via LIANA), HPMR (via LIANA), ICELLNET (via LIANA), ICELLNET v2, Kirouac 2010 (via LIANA), LIANA consensus, LRdb, NicheNet v1, NicheNet v2, OmniPath ligrecextra, Pavlicev 2017, Qiao 2014, Ramilowski 2015, connectomeDB2020, iTALK; FLT3 signalling; secreted signaling; ligand-receptor; Cytokine: RTK; secreted ligand; literature supported; stimulation; PMID 25992210, 21389326, 9651358, 15147956, 7505204, 12681969, 15618475, 19830725, 10080542
- 24-Epibrassinolide: listed by MetaLinksDB; metabolite binding; score 339
- D-Mannose: listed by MetaLinksDB; metabolite binding; score 439
- Erlotinib: listed by MetaLinksDB; metabolite inhibition; score 660
- Fumaric acid: listed by MetaLinksDB; metabolite binding; score 428
- Gefitinib: listed by MetaLinksDB; metabolite inhibition; score 551
- L-2,4-diaminobutyric acid: listed by MetaLinksDB; metabolite binding; score 664
- Sunitinib: listed by MetaLinksDB; metabolite binding; score 998; metabolite inhibition
- beta-Sitostenone: listed by MetaLinksDB; metabolite binding; score 428
- fms-related tyrosine kinase 3 ligand (FLT3LG): listed by Kirouac 2010